Transcription factor: bab1 (bric a brac 1)
Organism: Drosophila melanogaster
Source: DroID transcription factor to gene interactions

Targets from REDfly-18-JAN-11 (1):
- bab1 (bric a brac 1)

Targets from modENCODE-24-JAN-11 (1391):
14-3-3epsilon, ab, Abd-B, Abl, Abp1, AcCoAS, Acn, Acp32CD, Acsl, Act42A, Actn, ACXD, Acyp, Adar, Adgf-A2, Adk3, Afg3l2, AGO1, AGO2, Agpat3, Agpat4, Ak3, Akap200, Akt, al,
Ald1, Aldh-III, Alg3, Alh, alph, alpha-Man-IIb, alphaTub84B, alt, Amph, amrt, Ankle2, Ant2, AnxB9, aop, AP-2mu, Apc, aph-1, Aps, aralar1, Arfip, Argk1, Argk2, ari-1, Art4, ash1,
asl, ASPP, asrij, Atet, Atg18b, Atg8a, atos, Atox1, Atpalpha, ATPsynC, Axn, Axud1, B-H2, B4, babos, baf, Baldspot, bam, barr, bbg, Bcat, bcd, Bicra, Blimp-1, Blos4,
blot, blow, BNIP3, boi, bonsai, BORCS7, Br140, Brca2, brwl, bs, BTBD9, btd, Btk, Buffy, bun, bwa, by, bys, c11.1, C15, Caf1-180, CAH7, CAHbeta, CAP, Cap-D3,
caps, capu, car, CASK, caup, CBP, Ccdc114, CCKLR-17D3, Cdc14, Cdk9, ced-6, CenG1A, cert, Cftr, CG10005, CG10011, CG10026, CG10098, CG10175, CG10177, CG10254, CG10332, CG10428, CG10433, CG10512,
CG10600, CG10602, CG1074, CG10874, CG10877, CG10903, CG10939, CG11030, CG11050, CG11069, CG11089, CG11275, CG11362, CG11382, CG11438, CG1146, CG11550, CG11608, CG11655, CG11714, CG11756, CG11899, CG11905, CG12017, CG12054,
CG12112, CG12159, CG12224, CG12355, CG1239, CG12395, CG12581, CG12617, CG12849, CG12951, CG12964, CG12974, CG12986, CG12991, CG13014, CG13085, CG1317, CG13218, CG13258, CG13284, CG13306, CG13339, CG13380, CG13398, CG13430,
CG13445, CG13455, CG13501, CG13506, CG13531, CG1354, CG13627, CG13689, CG13796, CG13806, CG13875, CG13876, CG13893, CG13894, CG13896, CG13907, CG13917, CG13949, CG14135, CG1416, CG14186, CG14257, CG14321, CG14414, CG14505,
CG14545, CG14635, CG14636, CG14762, CG14795, CG14830, CG14855, CG1486, CG14860, CG14892, CG14893, CG14903, CG14929, CG14995, CG15025, CG15160, CG15213, CG15279, CG15435, CG15517, CG15545, CG15563, CG15742, CG15747, CG1607,
CG1648, CG16753, CG1677, CG16903, CG16964, CG17121, CG17141, CG17233, CG17375, CG1738, CG17544, CG17597, CG17681, CG17721, CG17786, CG17807, CG17834, CG17855, CG17977, CG18278, CG18343, CG18528, CG18542, CG18547, CG18622,
CG1902, CG1943, CG2059, CG2082, CG2182, CG2186, CG2225, CG2246, CG2691, CG2747, CG2765, CG2812, CG2865, CG2924, CG2964, CG2993, CG30026, CG30046, CG30059, CG3009, CG30103, CG30116, CG30269, CG30273, CG30286,
CG30289, CG30338, CG30379, CG3038, CG3040, CG30427, CG30460, CG31021, CG31038, CG3104, CG31041, CG31121, CG31381, CG31441, CG31510, CG31522, CG31523, CG31626, CG31635, CG31637, CG31673, CG31729, CG31798, CG31809, CG31904,
CG31909, CG31915, CG31928, CG31960, CG32061, CG32107, CG32137, CG32182, CG32196, CG32266, CG32333, CG32354, CG32369, CG32425, CG32473, CG32512, CG32532, CG32812, CG32857, CG32939, CG33111, CG33177, CG33307, CG33331, CG33332,
CG3337, CG33465, CG33502, CG33672, CG33703, CG33775, CG33958, CG3397, CG33986, CG34005, CG34015, CG34033, CG34039, CG34054, CG34115, CG34130, CG34136, CG34174, CG34179, CG34221, CG34244, CG34250, CG34345, CG34398, CG34435,
CG3556, CG3626, CG3638, CG3726, CG3744, CG3788, CG3808, CG3829, CG3902, CG4022, CG4041, CG4174, CG4199, CG42239, CG42268, CG42272, CG42353, CG42559, CG42560, CG42637, CG42673, CG42674, CG42709, CG42788, CG4286,
CG4293, CG4360, CG43693, CG4390, CG43980, CG4572, CG4612, CG4686, CG4822, CG4860, CG4927, CG4970, CG5087, CG5098, CG5149, CG5180, CG5191, CG5273, CG5386, CG5445, CG5455, CG5674, CG5757, CG5767, CG5823,
CG5853, CG5877, CG5886, CG5910, CG5953, CG5989, CG6006, CG6023, CG6044, CG6051, CG6073, CG6094, CG6154, CG6244, CG6282, CG6357, CG6409, CG6418, CG6420, CG6424, CG6465, CG6470, CG6479, CG6592, CG6602,
CG6621, CG6693, CG6707, CG6739, CG6788, CG6805, CG6885, CG6891, CG6923, CG6951, CG6966, CG7029, CG7102, CG7156, CG7227, CG7231, CG7275, CG7276, CG7367, CG7509, CG7530, CG7582, CG7655, CG7692, CG7778,
CG7785, CG7841, CG7896, CG7906, CG7945, CG7966, CG7997, CG8001, CG8034, CG8036, CG8128, CG8149, CG8172, CG8173, CG8188, CG8249, CG8281, CG8298, CG8306, CG8323, CG8366, CG8478, CG8635, CG8675, CG8677,
CG8833, CG8861, CG8993, CG9018, CG9030, CG9044, CG9171, CG9304, CG9328, CG9331, CG9399, CG9547, CG9628, CG9674, CG9784, CG9815, CG9896, CG9902, CG9932, CG9988, chas, Chchd2, CheA29a, CheB93a, CheB93b,
cher, CHES-1-like, chic, CHKov1, chn, chrb, Chro, Cht2, CIAPIN1, cib, cic, cindr, Cip4, Cipc, Ciz1, Cka, CkIIalpha-i1, CkIIalpha-i3, ckn, Clc, cno, Col4a1, Con, Coq2, CoRest,
Corin, Cortactin, cos, Cow, Cox11, COX5B, COX7AL2, COX8, Cpr, Cpr66D, Cpsf6, CR30279, CR31292, CR31958, CR42490, CrebA, CrebB, crp, CSN6, csw, CtBP, Ctr1B, CtsB, Cul1, cv,
CycC, Cyp301a1, Cyp4e2, Cyp6d4, Cyp6v1, Cyt-c-d, D, D2hgdh, DAAM, dac, dally, dan, Dap160, daw, Daxx, dco, DCTN1-p150, Dd, Det, Dfd, Dg, dgt1, Dh31-R, Dhc36C, Dhdds,
Dhx15, dia, Diap1, Dic1, DIP-iota, DIP-theta, DIP2, disco, DJ-1alpha, dj-1beta, dl, Dlg5, Dlic, Dll, dnr1, Doc3, Dolk, Dora, DPCoAC, Dph2, Dph4, Dpm3, dpr10, dpr18, dpr2,
dpr20, dpr3, Dr, dre4, Drep1, Drice, drm, Dso2, dsx, dsx-c73A, Dtg, DUBAI, dx, Dyb, dyl, E(spl)m3-HLH, E(spl)mbeta-HLH, E(spl)mdelta-HLH, e(y)3, E2f1, E2f2, Eaf, Eaf6, east, ec,
eca, ecd, EDTP, eff, Egfr, Eglp1, Eh, Ehbp1, eIF1A, eIF3a, eIF3c, eIF3l, eIF3m, eIF4A, eIF4G2, eIF4H1, Eip63E, Eip74EF, Eip75B, Elp2, emp, en, ena, EndoU, Eo,
Epac, Esyt2, Evi5, Exn, exp, ey, eyg, f, fal, fan, Fancm, Fas2, Fas3, Fatp1, Fatp3, fax, FBgn0001981, FBgn0003328, FBgn0003732, FBgn0004009, FBgn0004364, FBgn0005630, FBgn0013984, FBgn0029082, FBgn0030170,
FBgn0031781, FBgn0032679, FBgn0033359, FBgn0033465, FBgn0035987, FBgn0036169, FBgn0037636, FBgn0038220, FBgn0038341, FBgn0039177, FBgn0086899, FBgn0259234, FBgn0259700, FBgn0261014, FBgn0261606, FBgn0261613, FBgn0262511, FBgn0262742, FBgn0265434, FBgn0267912, Fbl6, Fbxl7, Fer1HCH, Fer2LCH, Fer3,
Fim, firl, Fit1, Fkbp14, Fkbp59, fl(2)d, flfl, Fmr1, fng, fog, for, foxo, fray, frj, frtz, fs(1)N, fwe, fz2, G9a, Gadd45, Gale, galla-2, Galphai, Galphaq, gammaCOP,
GCS1, GCS2alpha, gdl, gdl-ORF39, Gel, Gem3, Gga, gish, Git, Gk1, glec, Glut4EF, Gnf1, Gnptab, goe, gol, Gp150, Gpdh1, Gprk2, grh, Grip, Grip84, Grip91, grn, gsb-n,
GstD1, GstD9, GstE11, GstE2, GstE3, GstE4, GstE5, GstE6, GstE7, GstE8, gudu, gukh, Gyc76C, Gycalpha99B, H15, Hacd1, hay, hdly, Hecw, Hers, Hgsnat, hid, HisRS, Hmgs, Hml,
Hmt4-20, Hnf4, hng3, HnRNP-K, homer, hop, HP1D3csd, HP5, Hph, Hr3, Hr39, Hr4, Hsc70-4, Hsdl2, Hsp60A, Hsp70Bb, Hsp70Bbb, Hsp70Bc, htk, ics, Ide, Idh3a, if, IFT52, IM18,
ImpE3, ImpL2, inc, Incenp, Inos, insb, IntS12, IntS6, IP3K1, Ip6k, IPIP, Ipk1, iPLA2-VIA, Irk3, Iswi, ITP, Itpr, jagn, Jhbp16, JMJD4, Jon65Ai, Jra, jvl, kappaTry, kdn,
Keap1, kis, klar, Klp10A, Klp98A, kmr, kn, KrT95D, kuk, l(1)G0320, l(2)09851, l(2)k10201, l(3)07882, l(3)neo38, l(3)psg2, Lac, lace, LanB1, LanB2, Lap1, Larp4B, lbe, lectin-28C, Lerp, lig,
lilli, lin, Liprin-alpha, Lk6, Lmpt, lncRNA:CR34044, Lnk, Lnpk, lobo, lok, LpR1, LpR2, Lrr47, LysRS, lz, Lztr1, m-cup, M6, mab-21, mahe, Mapmodulin, mbl, Mbs, Mcm2, Mcm7,
MCTS1, MCU, mdy, MED22, mEFTs, Megf8, mei-W68, Meics, melt, Men-b, metro, Mettl3, mew, mey, Mfe2, MFS14, MFS18, MFS3, Mgat2, Mgtor, mid, mIF2, mip120, mirr, mlt,
Mmp2, mnb, mnd, Mnn1, Mnr, Mnt, modSP, Moe, Mp, Mpcp2, Mpp6, Mrp4, mRpL1, mRpL13, mRpL18, mRpL22, mRpL27, mRpL32, mRpL33, mRpL34, mRpS17, mRpS18B, mRpS30, mRpS6, Msp300,
mtd, MTF-1, mtgo, mthl1, mthl14, mthl5, mthl9, Mtpalpha, mtSSB, mus301, Mvb12, Mvk, Myc, Myo31DF, N, nAChRalpha1, nAChRalpha2, Nadk1a, nan, NANS, Naprt, NAT1, Naxe, ND-18, ND-B14.5B,
ND-B8, nebu, Nelf-A, Nemp, nemy, neo, NetB, NFAT, Nhe3, NHP2, NijB, NiPp1, NK7.1, NKAIN, nod, nolo, Non1, Nop60B, norpA, Np, Npc2b, Nplp1, nrv2, Nrx-IV, Ntf-2r,
NTPase, Nuak, nudC, nudE, nuf, numb, Nup153, Nup205, Nup35, Nup37, Nup43, Nup62, nxf4, Oatp30B, Oatp74D, Obp28a, obst-A, oc, ome, opa, Opa1, Opbp, Orc4, Orct, Orp8,
Oseg5, Osi24, Osi6, otp, p23, p24-2, p47, P5cr-2, pAbp, Pabp2, Paf-AHalpha, pain, Paip2, pan, PAN3, par-1, par-6, Pax, pb, pbl, Pbp49, Pc, pcm, Pde11, pdgy,
Pdk1, Pdp1, PDZ-GEF, peb, Pepck2, pes, Pez, Pgant4, PGAP1, Pgi, Pgm1, PH4alphaEFB, Phf7, PhKgamma, Pi3K92E, pico, Pino, pio, pip, pita, Pits, pk, pkaap, PKD, Pldn,
Plp, PNPase, pnt, PolI, Polr1H, Polr2F, Polr2K, Pomp, Poxm, Poxn, Pp1-87B, Pp2B-14D, ppl, PpV, Prip, Prosap, Prps, psq, Ptp10D, Ptpmeg2, Pu, puc, pum, Pvf3, Pvr,
px, pyd, pzg, QIL1, qless, r, Rab26, Rab35, Rab4, Rab5, RabGGTa, Rac2, Raf, RAF2, RagC-D, Rala, RalGPS, RapGAP1, Ras85D, RasGAP1, raskol, raw, Rbp6, Rca1, Rcc1,
Rcd-1, rdgB, rdgBbeta, Reck, Reg-2, Remo, Reph, retm, retn, RFeSP, rgn, rgr, Rh5, Rhau, rho-6, rho-7, RhoBTB, RhoGAP18B, RhoGAP92B, RhoGEF3, RhoL, RhoU, rictor, Rift, Rim2,
Rip11, rk, Rlb1, Rm62, rn, Rnb, ro, robo2, Roc2, rogdi, Rok, RPA1, RpL13A, RpL17, RpL22, RpL23, RpL26, RpL3, RpL30, RpL36A, RpL37-1, RpL37A, RpL7A, Rpn7, RpS10a,
RpS11, RpS14a, RpS15, RpS15Aa, RpS17, RpS19a, RpS21, RpS23, RpS27, RpS28a, RpS28b, RpS4, RpS5a, RpS6, RpS9, Rpt3, Rrp6, Rsbp15, Rsod, Rsph3, rt, RtcB, Rtel1, Rtnl1, rtv,
Rubicon, rumi, run, rux, salm, Sam-S, Samuel, sano, Sap-r, Sar1, Sb, sca, SCaMC, ScpX, scramb1, scrib, sdt, Sec16, Sec61alpha, Secp43, Sema1a, Sema2b, Septin1, Ser, Serinc,
sesB, Sesn, Setx, SF1, Sfp24F, Sfxn2, sgll, Sgs3, Sgt1, shep, Shmt, shn, shot, Shrm, sick, sif, Sin3A, Sirt2, Sirup, SkpA, SkpB, sktl, sli, slmo, SLO2,
sm, smash, smg, Smyd4-4, Snap24, SNF4Agamma, Snoo, snRNP-U1-70K, snRNP-U1-C, SNRPG, snu, Snx21, Snx3, so, Socs36E, sofe, Sox102F, Sox21b, SoxN, sp3, Spec2, spg, spir, Spn, Spn100A,
Spn28Db, Spn42Da, spoon, SppL, spz, spz3, sqz, Src64B, SREBP, ss, Ssl1, ssp2, ssp3, SsRbeta, St3, step, stg, stops, Strn-Mlck, stv, Su(H), Sumo, Surf6, Svil, Syb,
Syp, Syx17, Syx1A, T48, tacc, Taf1, Taf6, Taf8, Tailor, Tak1, tal-1A, tal-2A, tal-3A, tal-AA, Tango8, tant, tapas, tara, Targ1, Targ2, Taz, Tb, Teh1, Teh4, Tektin-C,
TfAP-2, tfc, TfIIS, Tgi, THADA, Tim17b1, Tim8, tio, Tis11, tko, tkv, Tmem18, tmod, toc, tou, toy, Tpr2, Tpst, trbl, Trc8, Tret1-1, Trf4-1, trh, Trl, Trpml,
trx, Trx2, Tsen15, tsh, tsl, Tsp39D, Tsp96F, Ttc19, ttk, TTLL5, tun, tup, tw, Uba1, UbcE2H, Uch, Ufd1, Ufl1, Ugt316A1, Unc-115a, unc-119, unc-4, unc-5, Unc-76, unk,
UQCR-6.4, UQCR-C1, UQCR-Q, Use1, usp, Usp12-46, Usp16-45, Usp2, uzip, vari, Vav, vg, Vha100-2, Vha55, VhaAC45, VhaM9.7-b, vig2, vkg, vls, Vps39, Vsx2, wac, wap, wb, Wdr33,
wgn, whd, wit, wor, WRNexo, wts, wun, Xrp1, YME1L, Yod1, yrt, Z600, zf30C, Ziz, Zmynd8, ZnT41F

Targets from modENCODE-24-JAN-11,REDfly-18-JAN-11 (1):
bab2
